Organism: Saccharomyces cerevisiae S288C
Source: Gene Ontology annotations (SGD)

Targets (4):
- S000218180: target of ubiquitin protein ligase activity, direct assay, PMID 16926149
- JHD2 (S000003880), histone demethylase: target of ubiquitin protein ligase activity, direct assay, PMID 19346402
- RPS7A (P26786), 40S ribosomal protein eS7 RPS7A: target of ubiquitin protein ligase activity, direct assay, during or as part of protein monoubiquitination, PMID 30609991
- RPS7B (P48164), 40S ribosomal protein eS7 RPS7B: target of ubiquitin protein ligase activity, direct assay, during or as part of protein monoubiquitination, PMID 30609991

Protein: MOT2
Regulator gene: S000000870, CCR4-NOT core ubiquitin-protein ligase subunit MOT2
